Possible Homo sapiens genes, matched automatically to the figure's text: EGFR, FER, FYN, GRB7, TIAM1, CDC42, RAP1A, RHOA, ROCK2, LIMK2, RHO, RAI1, PAK1

Caption: Barometers: 1 = 0.01 gene list; 2 = Oncotype DX. red = Calcium signaling pathway.
Paper: Systematic Pathway Enrichment Analysis of a Genome-Wide Association Study on Breast Cancer Survival Reveals an Influence of Genes Involved in Cell Adhesion and Calcium Signaling on the Patients’ Clinical Outcome. Andrea Woltmann, et al. PLoS One. 2014;9(6):e98229. PMC4041745, F6
Pathway figure: Systematic Pathway Enrichment Analysis of a Genome-Wide Association Study on Breast Cancer Survival Reveals an Influence of Genes Involved in Cell Adhesion and Calcium Signaling on the Patients’ Clinical Outcome
